Aplnr-Oprk1 complex
Organism: Rattus norvegicus
Source: CORUM 5.0

Subunits:
- Aplnr
- Oprk1